A biosynthetic gene cluster
Organism: Moritella marina ATCC 15381 (NCBI taxon 1202962)
Biosynthetic class: other
Locus: AB025342.2
Annotation: completeness unknown, quality questionable.

Genes, in cluster order
- BAA89375.1 (426 aa, + strand). predicted role: biosynthetic, additional
- BAA89376.1 (555 aa, - strand). predicted role: biosynthetic, additional; domains GATase_7, Asn_synthase
- BAA89377.1 (313 aa, + strand)
- BAA89378.1 (470 aa, + strand)
- BAA89379.1 (286 aa, + strand)
- BAA89380.1 (72 aa, + strand)
- BAA89381.1 (133 aa, + strand)
- BAA89382.2 (2652 aa, + strand). predicted role: biosynthetic; domain order PKS_KS(Enediyne-KS) - PKS_AT - PP-binding - PP-binding - PP-binding - PP-binding - PP-binding - PKS_KR - PKS_DH2
- BAA89383.1 (865 aa, + strand). predicted role: biosynthetic; domain order PKS_KS(Trans-AT-KS) - PKS_AT
- BAA89384.1 (2011 aa, + strand). predicted role: biosynthetic; domain order PKS_KS(Trans-AT-KS) - PKS_KS(Trans-AT-KS)
- BAA89385.1 (538 aa, + strand). predicted role: biosynthetic, additional
- BAA89386.1 (287 aa, + strand). predicted role: resistance
- BAA89387.1 (89 aa, + strand)
- BAA89388.1 (138 aa, + strand)
- BAA89389.1 (134 aa, + strand)
- BAA89390.1 (108 aa, + strand)
- BAA89391.1 (249 aa, + strand). predicted role: biosynthetic, additional
- BAA89392.1 (557 aa, + strand)
- BAA89393.1 (465 aa, + strand)
- BAA89394.1 (205 aa, + strand)
- BAA89395.1 (488 aa, + strand)
- BAA89396.1 (417 aa, + strand)

References: PMID 19453514, PMID 16859689, PMID 17122401

This cluster makes eicosapentaenoic acid-like compound (MIBiG BGC0000864).

Compounds
- eicosapentaenoic acid-like compound